Reaction: O2 + 2-Oxoglutarate + (Ala-Pro-Gly)5 <-> CO2 + Succinate + (Ala-4-hydroxy-Pro-Gly)5 (SABIO-RK)

Arabidopsis thaliana: procollagen-proline dioxygenase (EC 1.14.11.2), P4H1 (Q9ZW86). Source: Cloning and characterization of a low molecular weight prolyl 4-hydroxylase from Arabidopsis thaliana. Effective hydroxylation of proline-rich, collagen-like, and hypoxia-inducible transcription factor alpha-like peptides (PMID 11976332).
  2-Oxoglutarate + (Ala-Pro-Gly)5 + O2 => (Ala-4-hydroxy-Pro-Gly)5 + Succinate + CO2; cofactor L-Ascorbate, Fe2+; recombinant; pH 7.8, 30 °C; Km((Ala-Pro-Gly)5) 0.0001 M, concentration(Fe2+) 5e-05 M, concentration(L-Ascorbate) 0.001 M, concentration(2-Oxoglutarate) 0.0001 M